SBML model, repository KevinJChen/cellcollective: Influenza A Virus Replication Cycle (part 3 of 4)

Publication: PMID 23081726

The replication and life cycle of the influenza virus is governed by an intricate network of intracellular regulatory events during infection, including interactions with an even more complex system of biochemical interactions of the host cell. Computational modeling and systems biology have been successfully employed to further the understanding of various biological systems, however, computational studies of the complexity of intracellular interactions during influenza infection is lacking. In this work, we present the first large-scale dynamical model of the infection and replication cycle of influenza, as well as some of its interactions with the host's signaling machinery. Specifically, we focus on and visualize the dynamics of the internalization and endocytosis of the virus, replication and translation of its genomic components, as well as the assembly of progeny virions. Simulations and analyses of the models dynamics qualitatively reproduced numerous biological phenomena discovered in the laboratory. Finally, comparisons of the dynamics of existing and proposed drugs, our results suggest that a drug targeting PB1:PA would be more efficient than existing Amantadin/Rimantaine or Zanamivir/Oseltamivir.

- pro_vRNP_PB2_M1_cyto [cytosol]: symbol S_117; initial 0; levels 0-1. Progeny vRNP are exported into the cytoplasm after being formed in the nucleus [1], [4]. This is mediated by NS2 and an NS2 cellular factor regulated by ERK [2].[3].
- pro_vRNP_PB1_M1_cyto [cytosol]: symbol S_118; initial 0; levels 0-1. Progeny vRNP are exported into the cytoplasm after being formed in the nucleus [1], [4]. This is mediated by NS2 and an NS2 cellular factor regulated by ERK [2].[3].
- mRNA_NA_cyto [cytosol]: symbol S_119; initial 0; levels 0-1. HA mRNA localized in cytoplasm. Export of viral mRNA is thought to be mediated by hnRNP proteins that function as nuclear export signals NES. hnRNP NESs can be overridden by nuclear retention signals NRSs. Nuclear export of cellular mRNA but not viral mRNA is selectively inhibited thought the NS1 protein; not much is known about the mechanism of nuclear export of viral mRNA and hence not emphasized in the model [1].
- mRNA_HA_nuc [cytosol]: symbol S_120; initial 0; levels 0-1. Once within the nucleus, the RNA dependent polymerase begins both transcription and replication trough mRNA and cRNA formation, respectively. For further information see [1]. Viral mRNA is capped and polyadenylated (contains methylated 5’ guanosine residue and polyadenylic acid at 3’ end, respectively).
- IVA_LE [cytosol]: symbol S_121; initial 0; levels 0-1.
- IVA_SialicAcid_CCP [cytosol]: symbol S_123; initial 0; levels 0-1.
- IVA_SialicAcid [cytosol]: symbol S_124; initial 0; levels 0-1. Once cleaved, influenza binds to cell surface receptors sialic acid with alpha-(2,3) or alpha-(2,6) linkages, avian and human respectively [1]. IVA_SialicAcid represents the virus bound to the host cell receptor.
- PB1_PA_cyto [cytosol]: symbol S_125; initial 0; levels 0-1. PB1 and PA form a dimer in the cytoplasm and is imported into the nucleus separately from PB2. Once in the nucleus the PB1/PA dimer associated with PB2 to form the trimeric polymerase
- NA_cyto [cytosol]: symbol S_126; initial 0; levels 0-1. Newly synthesized hemagglutinin in the cellular cytoplasm.
- temp_vRNP_NS_nuc [cytosol]: symbol S_127; initial 0; levels 0-1. Template vRNP is responsible for transcription/replication. Incoming (as well as newly synthesized) vRNPs can serve as the template vRNP. Transcription and replication of RNA take place in the nucleus [4] at fixed sites [3]. Both transcription and replication is driven by the heterotrimeric RNA-dependent RNA polymerase complex of proteins PA, PB1, and PB2 [5]. Absence of any subunit were completely negative for mRNA or cRNA accumulation indicating a requirement of all three subunits for
- pro_vRNP_NS_M1_cyto [cytosol]: symbol S_128; initial 0; levels 0-1. Progeny vRNP are exported into the cytoplasm after being formed in the nucleus [1], [4]. This is mediated by NS2 and an NS2 cellular factor regulated by ERK [2].[3].
- par_vRNP_PB2_cyto [cytosol]: symbol S_129; initial 0; levels 0-1. After endocytosis, viral ribonucleoprotein (vRNP) for each gene segment is released into the cytoplasm [1]. This vRNP is from the parental (incoming) influenza A virus. The influenza A genome consists of eight distinct RNA gene segments [2]. The three largest gene segments code for a heterotrimeric polymerase complex of basic (PB1 and PB2) and acidic (PA) subunits. Four
- mRNA_NS1_cyto [cytosol]: symbol S_130; initial 0; levels 0-1. HA mRNA localized in cytoplasm. Export of viral mRNA is thought to be mediated by hnRNP proteins that function as nuclear export signals NES. hnRNP NESs can be overridden by nuclear retention signals NRSs. Nuclear export of cellular mRNA but not viral mRNA is selectively inhibited thought the NS1 protein; not much is known about the mechanism of nuclear export of viral mRNA and hence not emphasized in the model [1].
- vRNA_HA [cytosol]: symbol S_131; initial 0; levels 0-1. Influenza is a negative sense RNA virus and thus requires an intermediate positive sense complementary RNA strand (cRNA) before replicating its genome [1],

Logical rules
- NS2_CellularFactor [cytosol]: level 1 if S_37 = 1; otherwise 0
   inputs: ERK [cytosol] (activates)
   ERK activates an NS2 Cellular Factor.
- par_vRNP_PB1_cyto [cytosol]: level 1 if S_121 = 1; otherwise 0
   inputs: IVA_LE [cytosol] (activates)
   After entering the late endosome, vRNPs are released into the cytoplasm.
- Raf [cytosol]: level 1 if S_6 = 1 and S_75 = 1; otherwise 0
   inputs: Infected [cytosol] (activates), PKC [cytosol] (activates)
   Hemagglutinin accumulation on cellular membrane is an important requirement for MAPK activation via PKC.  This is a late phase activation possibly representing a mechanism that coordinated vRNP export when all viral components are ready [1]. For this reason a node representing late phase infection 'Infected' was included as a prerequisite for PKC mediated activation of Raf.
- NA_LipidRafts [cytosol]: level 1 if S_126 = 1 and S_41 = 1 and not (S_100 = 1 or S_7 = 1); otherwise 0
   inputs: Methyl_Beta_Cyclodextrin [extracellular] (inhibits), NA_cyto [cytosol] (activates), Neuraminidase_inhibitor [extracellular] (inhibits), HA_LipidRafts [cytosol] (activates)

- pro_vRNP_M_M1_nuc [cytosol]: level 1 if S_17 = 1 and S_90 = 1 and S_78 = 1 and S_12 = 1 and not (S_79 = 1); otherwise 0
   inputs: vRNA_M_M1 [cytosol] (activates), NP_nuc [cytosol] (activates), PB1_PA_nuc [cytosol] (activates), PB2_nuc [cytosol] (activates), pro_vRNP_M_M1_cyto [cytosol] (inhibits)
   vRNP formation requires all three polymerase subunits and vRNA bound to NP. As more vRNPs enter the cytoplasm, less vRNPs are localized in the nucleus.
- PKC [cytosol]: level 1 if S_48 = 1 and not (S_66 = 1) or S_41 = 1 and not (S_66 = 1); otherwise 0
   inputs: PI3K [cytosol] (activates), Bisindolylmaleimide_I [extracellular] (inhibits), HA_LipidRafts [cytosol] (activates)
   PKC can be activated by PI3K or HA_LipidRafts. Bisindolylmaleimide I is a potent inhibitor of PKC.
- NS1_cyto [cytosol]: level 1 if S_130 = 1; otherwise 0
   inputs: mRNA_NS1_cyto [cytosol] (activates)
   mRNA is translated in the cytoplasm by host ribosomes.
- temp_vRNP_HA_nuc [cytosol]: level 1 if S_43 = 1 or S_131 = 1 and S_90 = 1 and S_78 = 1 and S_12 = 1; otherwise 0
   inputs: NP_nuc [cytosol] (activates), vRNA_HA [cytosol] (activates), PB1_PA_nuc [cytosol] (activates), PB2_nuc [cytosol] (activates), par_vRNP_HA_cyto [cytosol] (activates)
   Incoming vRNPs or newly synthesized vRNPs are able to act as a template for transcription/translation. Newly synthesized vRNPs require NP, PB1, PA, PB2, and RNA.
- pro_vRNP_NA_M1_cyto [cytosol]: level 1 if S_22 = 1 and S_112 = 1 and S_1 = 1; otherwise 0
   inputs: pro_vRNP_NA_M1_nuc [cytosol] (activates), NS2_cyto [cytosol] (activates), NS2_CellularFactor [cytosol] (activates)
   progeny vRNP are exported from the nucleus into the cytoplasm mediated by NS2 and its cognate cellular factor.
- pro_vRNP_NP_M1_nuc [cytosol]: level 1 if S_32 = 1 and S_90 = 1 and S_78 = 1 and S_12 = 1 and not (S_25 = 1); otherwise 0
   inputs: pro_vRNP_NP_M1_cyto [cytosol] (inhibits), NP_nuc [cytosol] (activates), PB1_PA_nuc [cytosol] (activates), PB2_nuc [cytosol] (activates), vRNA_NP_M1 [cytosol] (activates)
   vRNP formation requires all three polymerase subunits and vRNA bound to NP. As more vRNPs enter the cytoplasm, less vRNPs are localized in the nucleus.
- PB2_nuc [cytosol]: level 1 if S_77 = 1; otherwise 0
   inputs: PB2_cyto [cytosol] (activates)
   PB2 is imported into the nucleus.
- PB1_cyto [cytosol]: level 1 if S_19 = 1 and not (S_111 = 1); otherwise 0
   inputs: mRNA_PB1_cyto [cytosol] (activates), PB1_Inhibitor [extracellular] (inhibits)
   mRNA is translated in the cytoplasm by host ribosomes.
- par_vRNP_NP_cyto [cytosol]: level 1 if S_121 = 1; otherwise 0
   inputs: IVA_LE [cytosol] (activates)
   After entering the late endosome, vRNPs are released into the cytoplasm.
- mRNA_PB1_nuc [cytosol]: level 1 if S_50 = 1; otherwise 0
   inputs: temp_vRNP_PB1_nuc [cytosol] (activates)
   vRNA transcribes mRNA.
- M1_nuc [cytosol]: level 1 if S_89 = 1; otherwise 0
   inputs: M1_cyto [cytosol] (activates)
   M1 from the cytoplasm enter the nucleus [1].
- vRNA_M_M1 [cytosol]: level 1 if S_60 = 1 and S_16 = 1; otherwise 0
   inputs: vRNA_M [cytosol] (activates), M1_nuc [cytosol] (activates)
   The vRNA:M1 complex requires both M1 and vRNA localized in the nucleus.
- mRNA_NS2_nuc [cytosol]: level 1 if S_127 = 1; otherwise 0
   inputs: temp_vRNP_NS_nuc [cytosol] (activates)
   vRNA transcribes mRNA.
- mRNA_PB1_cyto [cytosol]: level 1 if S_15 = 1; otherwise 0
   inputs: mRNA_PB1_nuc [cytosol] (activates)
   mRNA_HA_nuc activates mRNA_HA_cyto.
- mRNA_PB2_nuc [cytosol]: level 1 if S_83 = 1; otherwise 0
   inputs: temp_vRNP_PB2_nuc [cytosol] (activates)
   vRNA transcribes mRNA.
- vRNA_PB1_M1 [cytosol]: level 1 if S_104 = 1 and S_16 = 1; otherwise 0
   inputs: vRNA_PB1 [cytosol] (activates), M1_nuc [cytosol] (activates)
   The vRNA:M1 complex requires both M1 and vRNA localized in the nucleus.
- pro_vRNP_NA_M1_nuc [cytosol]: level 1 if S_76 = 1 and S_90 = 1 and S_78 = 1 and S_12 = 1 and not (S_10 = 1); otherwise 0
   inputs: NP_nuc [cytosol] (activates), vRNA_NA_M1 [cytosol] (activates), PB1_PA_nuc [cytosol] (activates), pro_vRNP_NA_M1_cyto [cytosol] (inhibits), PB2_nuc [cytosol] (activates)
   vRNP formation requires all three polymerase subunits and vRNA bound to NP. As more vRNPs enter the cytoplasm, less vRNPs are localized in the nucleus.
- PIP2 [cytosol]: level 1 if S_48 = 1; otherwise 0
   inputs: PI3K [cytosol] (activates)
- pro_vRNP_HA_M1_nuc [cytosol]: level 1 if S_31 = 1 and S_90 = 1 and S_78 = 1 and S_12 = 1 and not (S_40 = 1); otherwise 0
   inputs: vRNA_HA_M1 [cytosol] (activates), NP_nuc [cytosol] (activates), PB1_PA_nuc [cytosol] (activates), PB2_nuc [cytosol] (activates), pro_vRNP_HA_M1_cyto [cytosol] (inhibits)
   vRNP formation requires all three polymerase subunits and vRNA bound to NP. As more vRNPs enter the cytoplasm, less vRNPs are localized in the nucleus.
- pro_vRNP_NP_M1_cyto [cytosol]: level 1 if S_11 = 1 and S_112 = 1 and S_1 = 1; otherwise 0
   inputs: NS2_cyto [cytosol] (activates), NS2_CellularFactor [cytosol] (activates), pro_vRNP_NP_M1_nuc [cytosol] (activates)
   progeny vRNP are exported from the nucleus into the cytoplasm mediated by NS2 and its cognate cellular factor.
- mRNA_M2_cyto [cytosol]: level 1 if S_38 = 1; otherwise 0
   inputs: mRNA_M2_nuc [cytosol] (activates)
   mRNA_HA_nuc activates mRNA_HA_cyto.
- mRNA_PB2_cyto [cytosol]: level 1 if S_20 = 1; otherwise 0
   inputs: mRNA_PB2_nuc [cytosol] (activates)
   mRNA_HA_nuc activates mRNA_HA_cyto.
- cRNP_NP [cytosol]: level 1 if S_115 = 1 and S_90 = 1 and S_78 = 1 and S_12 = 1; otherwise 0
   inputs: cRNA_NP [cytosol] (activates), NP_nuc [cytosol] (activates), PB1_PA_nuc [cytosol] (activates), PB2_nuc [cytosol] (activates)
   cRNP formation requires cRNA, NP, PB1, PA, and PB2 [1].
- vRNA_NA [cytosol]: level 1 if S_84 = 1; otherwise 0
   inputs: cRNA_NA [cytosol] (activates)
   cRNA leads to vRNA replication [1],
- vRNA_HA_M1 [cytosol]: level 1 if S_131 = 1 and S_16 = 1; otherwise 0
   inputs: vRNA_HA [cytosol] (activates), M1_nuc [cytosol] (activates)
   The vRNA:M1 complex requires both M1 and vRNA localized in the nucleus.
- vRNA_NP_M1 [cytosol]: level 1 if S_42 = 1 and S_16 = 1; otherwise 0
   inputs: vRNA_NP [cytosol] (activates), M1_nuc [cytosol] (activates)
   The vRNA:M1 complex requires both M1 and vRNA localized in the nucleus.
- IVA_ME [cytosol]: level 1 if S_35 = 1; otherwise 0
   inputs: IVA_EE [cytosol] (activates)
   Early endosome leads to an intermediate endosomal compartment called maturing endomsome (represented as 'IVA_ME'; this represents the endocytosed influenza virus within the maturing endosome).
- IVA_HA1_HA2 [cytosol]: level 1 if S_52 = 1; otherwise 0
   inputs: Viral_Dose [extracellular] (activates)
   In this version of the influeza A model, proteases listed in the previous page are assumed to be present to successfully cleave HA. Future versions of the model will incorporate host proteases specific to HA cleavage.
- IVA_EE [cytosol]: level 1 if S_116 = 1 and S_105 = 1; otherwise 0
   inputs: IVA_SialicAcid_CCV [cytosol] (activates), PIP3 [cytosol] (activates)
   For influenza to enter the early endosome, PIP3 and entry (and formation of vesicle formation) via clathrin is required. This is an "AND" relationship between 'IVA_SialicAcid_CCV' and 'PIP3'.
- cRNP_NA [cytosol]: level 1 if S_84 = 1 and S_90 = 1 and S_78 = 1 and S_12 = 1; otherwise 0
   inputs: NP_nuc [cytosol] (activates), cRNA_NA [cytosol] (activates), PB1_PA_nuc [cytosol] (activates), PB2_nuc [cytosol] (activates)
   cRNP is the ribonucleoprotein encapsulating the complementary viral RNA. The ribonucleoprotein consists of the heterotrimeric polymerase subunit consisting of PB1, PB2, and PA. Stabilization of replication is stabilized by an intermediate cRNP [1]. The negative sense vRNA is copied to positive sense c
- ERK [cytosol]: level 1 if S_74 = 1; otherwise 0
   inputs: MEK [cytosol] (activates)
   MEK phosphorylates and activated ERK.
- mRNA_M2_nuc [cytosol]: level 1 if S_91 = 1; otherwise 0
   inputs: temp_vRNP_M_nuc [cytosol] (activates)
   vRNA transcribes mRNA.
- vRNA_PB2_M1 [cytosol]: level 1 if S_114 = 1 and S_16 = 1; otherwise 0
   inputs: vRNA_PB2 [cytosol] (activates), M1_nuc [cytosol] (activates)
   The vRNA:M1 complex requires both M1 and vRNA localized in the nucleus.
- pro_vRNP_HA_M1_cyto [cytosol]: level 1 if S_24 = 1 and S_112 = 1 and S_1 = 1; otherwise 0
   inputs: NS2_cyto [cytosol] (activates), NS2_CellularFactor [cytosol] (activates), pro_vRNP_HA_M1_nuc [cytosol] (activates)
   progeny vRNP are exported from the nucleus into the cytoplasm mediated by NS2 and its cognate cellular factor.
- HA_LipidRafts [cytosol]: level 1 if S_68 = 1 and not (S_7 = 1); otherwise 0
   inputs: Methyl_Beta_Cyclodextrin [extracellular] (inhibits), HA_cyto [cytosol] (activates)
   HA binds to lipid rafts unless MCD is active.
- vRNA_NP [cytosol]: level 1 if S_115 = 1; otherwise 0
   inputs: cRNA_NP [cytosol] (activates)
   Influenza is a negative sense RNA virus and thus requires an intermediate positive sense complementary RNA strand (cRNA) before replicating its genome [1],
- par_vRNP_HA_cyto [cytosol]: level 1 if S_121 = 1; otherwise 0
   inputs: IVA_LE [cytosol] (activates)
   After entering the late endosome, vRNPs are released into the cytoplasm.
- cRNP_PA [cytosol]: level 1 if S_49 = 1 and S_90 = 1 and S_78 = 1 and S_12 = 1; otherwise 0
   inputs: NP_nuc [cytosol] (activates), PB1_PA_nuc [cytosol] (activates), PB2_nuc [cytosol] (activates), cRNA_PA [cytosol] (activates)
   cRNP formation requires cRNA, NP, PB1, PA, and PB2 [1].
- vRNA_PA_M1 [cytosol]: level 1 if S_59 = 1 and S_16 = 1; otherwise 0
   inputs: vRNA_PA [cytosol] (activates), M1_nuc [cytosol] (activates)
   The vRNA:M1 complex requires both M1 and vRNA localized in the nucleus.
- par_vRNP_M_cyto [cytosol]: level 1 if S_121 = 1; otherwise 0
   inputs: IVA_LE [cytosol] (activates)
   After entering the late endosome, vRNPs are released into the cytoplasm.
- NP_cyto [cytosol]: level 1 if S_95 = 1; otherwise 0
   inputs: mRNA_NP_cyto [cytosol] (activates)
   mRNA is translated in the cytoplasm by host ribosomes.
- PI3K [cytosol]: level 1 if S_8 = 1 and not (S_122 = 1) or S_80 = 1 and not (S_122 = 1); otherwise 0
   inputs: Wortmannin [extracellular] (inhibits), RTK [cytosol] (activates), NS1_cyto [cytosol] (activates)
   RTKs are able to activate PI3K signaling which is required for viral entry. Nonstructural Protein 1 (NS1) of influenza is able to bind and activate PI3K signaling. Wortmannin, a potent PI3K inhibitor, is dominant over any positive regulation.
- cRNA_PA [cytosol]: level 1 if S_67 = 1 and (S_78 = 1 and S_12 = 1 or S_90 = 1 and S_78 = 1 and S_12 = 1) or S_44 = 1 and (S_90 = 1 and S_78 = 1 and S_12 = 1 or S_78 = 1 and S_12 = 1); otherwise 0
   inputs: NP_nuc [cytosol] (activates), PB1_PA_nuc [cytosol] (activates), cRNP_PA [cytosol] (activates), PB2_nuc [cytosol] (activates), temp_vRNP_PA_nuc [cytosol] (activates)
   Incoming vRNP are newly formed vRNPs are able to stabilize cRNA synthesis.
- temp_vRNP_PB1_nuc [cytosol]: level 1 if S_2 = 1 or S_104 = 1 and S_90 = 1 and S_78 = 1 and S_12 = 1; otherwise 0
   inputs: NP_nuc [cytosol] (activates), vRNA_PB1 [cytosol] (activates), PB1_PA_nuc [cytosol] (activates), par_vRNP_PB1_cyto [cytosol] (activates), PB2_nuc [cytosol] (activates)
   Incoming vRNPs or newly synthesized vRNPs are able to act as a template for transcription/translation. Newly synthesized vRNPs require NP, PB1, PA, PB2, and RNA.
- pro_vRNP_NS_M1_nuc [cytosol]: level 1 if S_109 = 1 and S_90 = 1 and S_78 = 1 and S_12 = 1 and not (S_128 = 1); otherwise 0
   inputs: vRNA_NS_M1 [cytosol] (activates), NP_nuc [cytosol] (activates), PB1_PA_nuc [cytosol] (activates), PB2_nuc [cytosol] (activates), pro_vRNP_NS_M1_cyto [cytosol] (inhibits)
   vRNP formation requires all three polymerase subunits and vRNA bound to NP. As more vRNPs enter the cytoplasm, less vRNPs are localized in the nucleus.
- pro_vRNP_PB2_M1_nuc [cytosol]: level 1 if S_39 = 1 and S_90 = 1 and S_78 = 1 and S_12 = 1 and not (S_117 = 1); otherwise 0
   inputs: NP_nuc [cytosol] (activates), PB1_PA_nuc [cytosol] (activates), PB2_nuc [cytosol] (activates), vRNA_PB2_M1 [cytosol] (activates), pro_vRNP_PB2_M1_cyto [cytosol] (inhibits)
   vRNP formation requires all three polymerase subunits and vRNA bound to NP. As more vRNPs enter the cytoplasm, less vRNPs are localized in the nucleus.
- par_vRNP_NA_cyto [cytosol]: level 1 if S_121 = 1; otherwise 0
   inputs: IVA_LE [cytosol] (activates)
   After entering the late endosome, vRNPs are released into the cytoplasm.
- mRNA_NS1_nuc [cytosol]: level 1 if S_127 = 1; otherwise 0
   inputs: temp_vRNP_NS_nuc [cytosol] (activates)
   vRNA transcribes mRNA.
- mRNA_HA_cyto [cytosol]: level 1 if S_120 = 1; otherwise 0
   inputs: mRNA_HA_nuc [cytosol] (activates)
   mRNA_HA_nuc activates mRNA_HA_cyto.
- mRNA_NA_nuc [cytosol]: level 1 if S_81 = 1; otherwise 0
   inputs: temp_vRNP_NA_nuc [cytosol] (activates)
   vRNA transcribes mRNA.
- par_vRNP_NS_cyto [cytosol]: level 1 if S_121 = 1; otherwise 0
   inputs: IVA_LE [cytosol] (activates)
   After entering the late endosome, vRNPs are released into the cytoplasm.
- vRNA_PA [cytosol]: level 1 if S_49 = 1; otherwise 0
   inputs: cRNA_PA [cytosol] (activates)
   cRNA leads to vRNA replication [1],
- vRNA_M [cytosol]: level 1 if S_92 = 1; otherwise 0
   inputs: cRNA_M [cytosol] (activates)
   cRNA leads to vRNA replication [1],